A Simple Self-Maintaining Metabolic System: Robustness, Autocatalysis, Bistability
A Simple Self-Maintaining Metabolic System: Robustness, Autocatalysis, Bistability. Gabriel Piedrafita, et al. PLoS Comput Biol. 2010 Aug;6(8):e1000872. PMC2916848, F7

(a) The model contains five reaction subsets, consisting of reaction 1 (red), reactions 2 and 3 (magenta), reactions 4, 5, 6 and 7 (blue), reactions 8, 9 and 10 (green); and reaction 11 (gray). (b) There are three elements of the basis, one consisting of reactions 1, 2, 3 and 11 () and thus corresponding to the metabolic pathway, a second consisting of reactions 1, 2, 3, 4, 5, 6 and 7 (), corresponding to both metabolic and replacement cycles, and the last consisting of reactions 1, 8, 9 and 10 (), which is the pathway that replaces the replacement catalyst SU. Note that elements and do not produce STU, and element produces neither SU nor ST, each of which is produced by the other two elements. Thus none of these elements is an enzyme-maintaining mode .
